Organism: Homo sapiens
Category: Metabolic

Summary
Nifedipine is predominantly metabolized by CYP3A4. Nifedipine is predominantly metabolized to 2,6-dimethyl-4-(2-nitrophenyl)-5-methoxycarbonyl-pyridine-3-carboxylic acid, and then further metabolized to 2-hydroxymethyl-pyridine carboxylic acid. Nifedipine is also minorly metabolized to dehydronifedipine. (DrugBank)

Proteins
Bile salt export pump (ABCB11, O95342); Canalicular multispecific organic anion transporter 1 (ABCC2, Q92887); Canalicular multispecific organic anion transporter 2 (ABCC3, O15438); Solute carrier organic anion transporter family member 1B1 (SLCO1B1, Q9Y6L6); Cytochrome P450 3A4 (CYP3A4, P08684)

Compounds and other labels in the diagram
Nifedipine

References
PMID 24203711

Pathway: Nifedipine Metabolic pathway (PW124482)